MNXR150372: trihomomethionine,NADPH:oxygen oxidoreductase (N-hydroxylating, decarboxylating)

Reaction: CO2 (MNXM13) + (E)-6-(methylsulfanyl)hexanal oxime (MNXM3517) + 2 NADP(+) (MNXM5) + 3 H2O (WATER) = 2 H(+) (MNXM1) + L-trihomomethionine (MNXM730749) + 2 O2 (MNXM735438) + 2 NADPH (MNXM738702)
Mass and charge balanced.
Compounds:
- CO2 (MNXM13; chebi:16526), CO2, charge 0, SMILES O=C=O
- (E)-6-(methylsulfanyl)hexanal oxime (MNXM3517; chebi:134681), C7H15NOS, charge 0, SMILES CSCCCCC/C=N/O
- NADP(+) (MNXM5; chebi:58349), C21H25N7O17P3, charge -3, SMILES NC(=O)C1=CC=C[N+]([C@@H]2O[C@H](COP(=O)([O-])OP(=O)([O-])OC[C@H]3O[C@@H](N4C=NC5=C4N=CN=C5N)[C@H](OP(=O)([O-])[O-])[C@@H]3O)[C@@H](O)[C@H]2O)=C1
- H2O (WATER; mnx:WATER), H2O, charge 0, SMILES [H]O[H]
- H(+) (MNXM1; mnx:PROTON), H, charge 1, SMILES [H+]
- L-trihomomethionine (MNXM730749; chebi:134633), C8H17NO2S, charge 0, SMILES CSCCCCC[C@H]([NH3+])C(=O)[O-]
- O2 (MNXM735438; chebi:15379), O2, charge 0, SMILES O=O
- NADPH (MNXM738702; chebi:57783), C21H26N7O17P3, charge -4, SMILES NC(=O)C1=CN([C@@H]2O[C@H](COP(=O)([O-])OP(=O)([O-])OC[C@H]3O[C@@H](N4C=NC5=C4N=CN=C5N)[C@H](OP(=O)([O-])[O-])[C@@H]3O)[C@@H](O)[C@H]2O)C=CC1
EC numbers: 1.14.13.-

The same reaction in each source database:
- ModelSEED rxn14285 (trihomomethionine,NADPH:oxygen oxidoreductase (N-hydroxylating, decarboxylating); R08672; trihomomethionine,NADPH:oxygen oxidoreductase (N-hydroxylating,decarboxylating)): 2 NADPH + 2 O2 + 2 H+ + Trihomomethionine = 3 H2O + 2 NADP + CO2 + 6-Methylthiohexanaldoxime
- ModelSEED rxn27032 (RXNQT-4310.r; trihomomethionine,NADPH:oxygen oxidoreductase (N-hydroxylating, decarboxylating); trihomomethionine,NADPH:oxygen oxidoreductase (N-hydroxylating,decarboxylating)): 2 NADPH + 2 O2 + 2 H+ + Trihomomethionine = 3 H2O + 2 NADP + CO2 + 6-Methylthiohexanaldoxime
